A KEGG ortholog group

Functional classification:
- KEGG Orthology (KO) > Brite Hierarchies > Protein families: signaling and cellular processes > Transporters
- Transporters > Other transporters > Pores ion channels

Name of this ortholog: porin
KEGG ortholog K07267
Symbol: oprB

Genes in model organisms:
- Pseudomonas aeruginosa PAO1: PA2291, oprB, PA4099
- Synechocystis sp. PCC 6803: slr1163

Cross-references:
- COG: COG3659
- TC: 1.B.19.1
